Automatic matches of the figure's words to Homo sapiens gene names (unchecked): LRP6, LRP5, SOST

Caption: BMPR1A signaling upregulates sclerostin expression, leading to an inhibition of canonical Wnt signaling and a decrease in bone mass by upregulating osteoclastogenesis through the RANKL-OPG pathway. Sclerostin, the SOST gene product, acts as a downstream effector of BMPR1A signaling, an inhibitor of canonical Wnt signaling and a bone mass-determining factor. Broken line indicates another possibility: that BMP signaling directly upregulates osteoclastogenesis through the RANKL-OPG pathway.
Paper: BMP signaling negatively regulates bone mass through sclerostin by inhibiting the canonical Wnt pathway. Nobuhiro Kamiya, et al. Development. ;135(22):3801-3811. PMC2694443, F8
Pathway figure: BMP signaling negatively regulates bone mass through sclerostin by inhibiting the canonical Wnt pathway
